Reaction: succinyl-CoA---cyclohexane-1-carboxylate CoA-transferase
KEGG reaction R13299

[Equation]
Succinyl-CoA + Cyclohexane-1-carboxylate <=> Succinate + Cyclohexane-1-carbonyl-CoA

[Compounds]
- Succinate (C00042, C4H6O4)
- Succinyl-CoA (C00091, C25H40N7O19P3S)
- Cyclohexane-1-carboxylate (C09822, C7H12O2)
- Cyclohexane-1-carbonyl-CoA (C09823, C28H46N7O17P3S)

[Substrate-product pairs]
- Succinate / Succinyl-CoA (RC00014)
- Cyclohexane-1-carboxylate / Cyclohexane-1-carbonyl-CoA (RC01438)

[Pathways]
- Benzoate degradation (map00362)
- Metabolic pathways (map01100)
- Microbial metabolism in diverse environments (map01120)

[Enzymes]
- succinyl-CoA:cyclohexane-1-carboxylate CoA transferase (EC 2.3.1.315)

[Orthologs]
- succinyl-CoA:cyclohexane-1-carboxylate CoA transferase (K27540)
